Reaction: 2-isopentenyl-diphosphate:AMP delta2-isopentenyltransferase
KEGG reaction R04038

## Equation
Dimethylallyl diphosphate + AMP <=> Diphosphate + N6-(delta2-Isopentenyl)-adenosine 5'-monophosphate

## Compounds
- Diphosphate (C00013, H4P2O7)
- AMP (C00020, C10H14N5O7P)
- Dimethylallyl diphosphate (C00235, C5H12O7P2)
- N6-(delta2-Isopentenyl)-adenosine 5'-monophosphate (C04713, C15H22N5O7P)

## Substrate-product pairs
- AMP / N6-(delta2-Isopentenyl)-adenosine 5'-monophosphate (RC00121)

## Pathways
- Zeatin biosynthesis (map00908)
- Biosynthesis of secondary metabolites (map01110)

## Enzymes
- adenylate dimethylallyltransferase (AMP-dependent) (EC 2.5.1.27)

## Orthologs
- adenylate dimethylallyltransferase (cytokinin synthase) (IPT, K10760): Arabidopsis IPT6, IPT1, IPT8, IPT7, IPT3, IPT4, IPT5

## Cross-references
- RHEA: 15288
